Reaction: L-threonine (MNXM142) + L-methionine (MNXM738804) + L-tyrosine (MNXM76) = Threonyl-Tyrosyl-Methionine (MNXM744917) + 2 H2O (WATER)
Mass and charge balanced.

The same reaction in each source database:
- BiGG: L-Methionine + L-Threonine + L-Tyrosine = 2 H2O H2O + Threonyl-Tyrosyl-Methionine
- VMH: 2 Water + Threonyl-Tyrosyl-Methionine => L-threonine + L-methionine + L-tyrosine

Names: Metabolism (Formation/Degradation) of ThrtyrMet

Source identifiers: BiGG THRTYRMETr, VMH THRTYRMETr
MetaNetX MNXR162989
